Eucalyptol
Rattus norvegicus, Comparative Toxicogenomics Database, MeSH D000077591

Interactions in context:
- Eucalyptol inhibits the reaction [Tobacco Smoke Pollution results in increased expression of ICAM1 mRNA] (PMID 29789401)
- Eucalyptol inhibits the reaction [Tobacco Smoke Pollution results in increased expression of ICAM1 protein] (PMID 29789401)
- Eucalyptol inhibits the reaction [ammonium acetate results in increased expression of IL1B mRNA] (PMID 36346500)
- [Ibuprofen co-treated with Eucalyptol] inhibits the reaction [ammonium acetate results in increased expression of IL1B mRNA] (PMID 36346500)
- Eucalyptol inhibits the reaction [ammonium acetate results in increased expression of IL6 mRNA] (PMID 36346500)
- Eucalyptol inhibits the reaction [Tobacco Smoke Pollution results in increased expression of IL6 protein] (PMID 29789401)
- [Ibuprofen co-treated with Eucalyptol] inhibits the reaction [ammonium acetate results in increased expression of IL6 mRNA] (PMID 36346500)
- Eucalyptol inhibits the reaction [Tobacco Smoke Pollution results in increased expression of MUC5AC mRNA] (PMID 29215731)
- Eucalyptol inhibits the reaction [Tobacco Smoke Pollution results in increased expression of MUC5AC protein] (PMID 29215731)
- Eucalyptol inhibits the reaction [Tobacco Smoke Pollution results in increased expression of TNF protein] (PMID 29789401)

Effects on cell and tissue processes:
- Eucalyptol results in increased leukocyte degranulation, in Mast Cells (PMID 9274987)
- Eucalyptol inhibits the reaction [ammonium acetate affects memory] (PMID 36346500)
- [Ibuprofen co-treated with Eucalyptol] inhibits the reaction [ammonium acetate affects memory] (PMID 36346500)
- Eucalyptol inhibits the reaction [Tobacco Smoke Pollution results in increased mucus secretion], in Lung, Epithelium (PMID 29215731)
- Eucalyptol inhibits the reaction [Tobacco Smoke Pollution results in increased positive regulation of inflammatory response], in Lung (PMID 29789401)
- Eucalyptol inhibits the reaction [Tobacco Smoke Pollution results in increased positive regulation of macrophage chemotaxis], in Lung (PMID 29789401)
- Eucalyptol inhibits the reaction [Tobacco Smoke Pollution results in increased positive regulation of neutrophil extravasation], in Lung (PMID 29789401)
- Eucalyptol inhibits the reaction [ammonium acetate results in decreased superoxide dismutase activity] (PMID 36346500)
- [Ibuprofen co-treated with Eucalyptol] inhibits the reaction [ammonium acetate results in decreased superoxide dismutase activity] (PMID 36346500)
